IL-6 signaling pathway in the (A) acute phase response and in (B) liver regeneration
The Role of Perioperative Interleukin-6 Serum Levels on Liver Dysfunction and Infectious Complications After Hepatectomy—A Systematic Review. Alexander Kofler, et al. Cancers (Basel). 2025 Oct;17(19). PMC12524086, F1

IL-6 signaling pathway in the (A) acute phase response and in (B) liver regeneration. ADAM17 = ADAM metallopeptidase domain 17; CRP = C-reactive protein; EC = endothelial cell; gp130 = glycoprotein 130; HGF = hepatocyte growth factor; IL-6 = interleukin-6; JAK-STAT = Janus kinase–signal transducer and activator of transcription protein; sIL-6R = soluble IL-6 receptor; TNF-alpha = tumor necrosis factors alpha; TNF-alphaR = TNF-alpha receptor; VEGF = vascular endothelial growth factor

Automatic matches of the figure's words to Homo sapiens gene names (unchecked): ADAM17, CRP, HGF
